ZIC3: pathway-derived functional interactions
Reactome functional interaction network. Organism: Homo sapiens.

- ZIC3 is functionally linked, without direction, to [same reaction] EPAS1, FOXP1, KLF4, NANOG, PBX1, POU5F1, SMAD2, SMAD4, SOX2.